bifunctional Delta-12/omega-3 fatty acid desaturase
KEGG ortholog K22993
EC: 1.14.19.6, 1.14.19.-

Reactions catalysed
* Linoleoyl-CoA + 2 Ferrocytochrome b5 + Oxygen + 2 H+ <=> (9Z,12Z,15Z)-Octadecatrienoyl-CoA + 2 Ferricytochrome b5 + 2 H2O (R12205)

Pathways
* Biosynthesis of unsaturated fatty acids (map01040)
* Metabolic pathways (map01100)
* Fatty acid metabolism (map01212)

Functional classification
* Enzymes > 1. Oxidoreductases > 1.14  Acting on paired donors, with incorporation or reduction of molecular oxygen > 1.14.19  With oxidation of a pair of donors resulting in the reduction of O2 to two molecules of water > 1.14.19.6  acyl-CoA (9+3)-desaturase

Cross-references
* GO: 0045485 0042389

References
* Damude HG et al. Identification of bifunctional delta12/omega3 fatty acid desaturases for improving the ratio of omega3 to omega6 fatty acids in microbes and plants. Proc Natl Acad Sci U S A 103:9446-51 (2006) doi:10.1073/pnas.0511079103
